Organism: Homo sapiens
Source: UbiBrowser, known E3 ligase substrates

Substrates (1):
- MMS19 (MMS19 cytosolic iron-sulfur assembly component): PMID 29225034

E3 family: RING
E3 ubiquitin ligase: NSMCE1 (NSE1 component of SMC5/6 complex)
